Regulated entity: TRIM32
Type: protein
Organism: Homo sapiens
Identifier: Q13049
Protein name: E3 ubiquitin-protein ligase TRIM32

Curated causal relations that act on it:
CHEK2 (Serine/threonine-protein kinase Chk2) up-regulates the activity of TRIM32 by phosphorylation at Ser55 (LEKLLASsINGVRCP).
  Evidence (PMID 37943659; Homo sapiens, HEK-293 cell): We show that CHK2 binds and phosphorylates TRIM32 at the S55 site, which then mediates K63-linked ubiquitination of ATG7 at the K45 site to initiate autophagy.

Ub:E2 (complex: E2 conjugating enzyme, Ubiquitin) up-regulates the activity of TRIM32 by ubiquitination.
  Evidence (PMID 34199813; Homo sapiens): The ubiquitination process is mediated sequentially by three classes of enzymes consisting of a Ub-activating enzyme E1, a Ub-conjugating enzyme E2, and a Ub ligase E3. Ub is first activated by E1 in an adenosine 5′-triphosphate (ATP)-dependent manner t